Relations of Homo sapiens CYP1A1 in Comparative Toxicogenomics Database, through Pathway Commons (part 3 of 3)
Pathway Commons computed the links between genes from records about chemicals. Many just mean that two genes share a chemical or a treatment in the cited papers.

CYP1A1 is affected by Omeprazole sulfide [PMID 16109480]; PP2 [PMID 25082669]; Paraoxon-methyl [PMID 19800895]; PhIP [PMID 20307560, 20816883, 22138251, 23810796, 26091049, 31542801]; Phenelzine [PMID 33814510]; Pseudohypericin [PMID 14633740]; RU 58668 [PMID 18493746, 19901195]; Resveratrol [PMID 9860486, 9865727, 10496959, 10496962, 11279601, 11368516 and 52 more]; Rhein [PMID 19269596, 27633141]; Riluzole [PMID 33814510]; Rosiglitazone [PMID 25572481, 25596134]; Rutecarpine [PMID 19853001, 20449727]; S-(1,2-dichlorovinyl)-L-cysteine [PMID 35811015]; S-butyl-DL-homocysteine (S,R)-sulfoximine [PMID 9756946, 16274885, 19033395, 26535918, 27041069, 30793600]; SB 203580 [PMID 18078826, 21732638, 24247421, 34171359]; SB-202190 [PMID 15698582, 20464547, 21162728]; SR11302 [PMID 34171359]; Salinomycin [PMID 34806536]; Silver [PMID 26014281, 28959546]; Sudan III [PMID 18418879, 20308224, 22287322]; T-2 toxin [PMID 21453744, 22982764, 31470059]; Tanshinone I [PMID 15849732, 16955220, 21262253]; Tetrachlorobisphenol A [PMID 31326446]; Tetrahydrogestrinone [PMID 22664790]; Thymol [PMID 29191726].
CYP1A1 is affected by Trolox [PMID 29724254]; U0126 [PMID 15019843, 15572374, 15698582, 18078826, 29545172, 33393179]; Valacyclovir hydrochloride [PMID 33814510]; Vanadium [PMID 18541696, 20221682, 23423713]; Z-Val-Phe-H [PMID 16891617]; abacavir [PMID 33814510]; acenaphthene [PMID 17665671]; acrolein [PMID 32699268]; acteoside [PMID 21756928]; actinomycin D [PMID 10359656, 11752201, 17283379, 19901195, 20187624, 20732341 and 3 more]; adefovir pivoxil [PMID 25596134]; afimoxifene [PMID 18493746, 19460354, 19901195]; aflatoxin B1 [PMID 19770486, 20015472, 20106945, 21296134, 21994236, 23052194 and 10 more]; aflatoxin M1 [PMID 30928695]; albendazole [PMID 12451431, 16714371, 18502397, 33814510]; aliskiren [PMID 33814510]; alizarin [PMID 12379470, 37515497]; all-trans-acitretin [PMID 33814510]; all-trans-retinoic acid [PMID 3681488, 7697808, 7756127, 11368516, 15075337, 15894607 and 5 more]; allocryptopine [PMID 21419197]; alpha-naphthoflavone [PMID 1329656, 6477826, 7669069, 8390116, 8637871, 8738555 and 67 more]; alpha-pinene [PMID 29191726, 32699268]; alternariol [PMID 23665424, 26474839]; alvocidib [PMID 37515497]; amiloride [PMID 33814510].
CYP1A1 is affected by aminoquinoline [PMID 18493746]; amiodarone [PMID 33814510, 34181028]; amlodipine [PMID 10805063, 33814510]; amodiaquine [PMID 12451431]; ampicillin [PMID 21632981]; anethole [PMID 29191726]; annomontine [PMID 20449727]; anthra[1,9-cd]pyrazol-6(2H)-one [PMID 17959153, 18078826]; anthracene [PMID 17665671, 19362136, 21668866, 28710019, 30980910]; anthraflavic acid [PMID 11502733, 19269596]; anthraquinone [PMID 11502733]; apigenin [PMID 11454723, 11752233, 16271822, 17012224, 17090139, 20930378 and 4 more]; arecoline [PMID 17234337, 17707585]; aristolochic acid A [PMID 25230394, 26845733, 33212167]; arsenite(3-) [PMID 15630080, 15894712, 22159698, 23369756, 31646340]; aurofusarin [PMID 29248571]; avobenzone [PMID 31016361]; azoxystrobin [PMID 21784029, 29294346, 32194361]; baicalein [PMID 12224597, 14644660, 18451504, 21053930, 21482471]; baicalin [PMID 17869316, 18451504, 26204831]; benidipine [PMID 10805063, 27732883]; benoxaprofen [PMID 33814510]; benzarone [PMID 33814510]; benzbromarone [PMID 33814510]; benzene [PMID 33269480].
CYP1A1 is affected by benzimidazoles [PMID 8647108]; benziodarone [PMID 33814510]; benzo[a]pyrene [PMID 1316759, 1849469, 8079350, 8902619, 9325024, 9395520 and 272 more]; benzo[a]pyrene diol epoxide I [PMID 19150397]; benzo[a]pyrene-7,8-dione [PMID 9973208, 10706104]; benzo[b]fluoranthene [PMID 10190573, 11162773, 11408366, 11979591, 12117779, 15566942 and 12 more]; benzo[e]pyrene [PMID 1316759, 8079350, 12117779, 27196671]; benzoxazole [PMID 9860486]; benzyl cinnamate [PMID 20491607]; berberine [PMID 16046213, 22342832, 24583342]; bergomottin [PMID 15670584, 21924250]; beta-myrcene [PMID 34181028]; beta-naphthoflavone [PMID 1358564, 2154339, 3379039, 3929785, 7646562, 7980650 and 127 more]; beta-pinene [PMID 29191726]; bezafibrate [PMID 15521013]; bicalutamide [PMID 34181028]; bilirubin IXalpha [PMID 20196124]; bilobalide [PMID 21329749]; biochanin A [PMID 16903077, 28985473, 31621310]; bis(2-chloroethyl) sulfide [PMID 25102026]; bis(2-ethylhexyl) phthalate [PMID 16954067, 34801851]; bisphenol A [PMID 16284450, 16474171, 20170705, 23019147, 23524099, 24563381 and 17 more]; bisphenol F [PMID 24563381, 31207516, 32244372]; bitertanol [PMID 25684042]; bromocriptine [PMID 33814510].
CYP1A1 is affected by busulfan [PMID 33814510]; butan-1-ol [PMID 29432896]; butanal [PMID 25014914, 26079696]; butyric acid [PMID 27830268, 30439556, 31621310, 36399157]; cadmium atom [PMID 11032763, 15337587, 26600472, 29741670, 31646340, 37325564]; cadmium dichloride [PMID 11162773, 11408366, 16517059, 19477068, 22127542, 23135549 and 2 more]; calcitriol [PMID 19070657, 22837390, 26485663, 27107558, 29524502]; cannabidiol [PMID 24667653, 26187180, 31052254]; cantharidin [PMID 14644660]; carbamazepine [PMID 17112801, 17381134, 24352538, 25979313]; carbaryl [PMID 9169082, 9858662, 11226373]; carbendazim [PMID 10103034, 21784029, 27286660, 32194361]; carbonyl cyanide p-trifluoromethoxyphenylhydrazone [PMID 16039398]; carvacrol [PMID 29191726]; carvedilol [PMID 33814510]; carvone [PMID 29191726]; celastrol [PMID 17010675]; ceric oxide [PMID 29792201]; chenodeoxycholic acid [PMID 27174168, 33819548]; chlormequat chloride [PMID 25684042]; chloroacetaldehyde [PMID 25596134]; chlorpromazine [PMID 18493746, 29724254, 33814510]; chlorpyrifos [PMID 15587241, 15620088, 15734586, 16190164, 19326769, 20035023 and 8 more]; chrysazin [PMID 19269596]; chrysene [PMID 11979591, 12107646, 12117779, 12371477, 12799773, 15566942 and 11 more].
CYP1A1 is affected by chrysin [PMID 11752233, 16972788, 17012224, 17256720, 19286049, 19766177 and 4 more]; chrysin 5,7-dimethyl ether [PMID 15661813, 15905203, 16484233]; chrysoeriol [PMID 20553787]; chrysophanol [PMID 19269596, 27633141]; cidofovir anhydrous [PMID 25596134]; cimetidine [PMID 22733800]; cinnamaldehyde [PMID 30806763]; cirsiliol [PMID 19601638, 21482471]; cisplatin [PMID 18493746, 25596134, 27392435]; clevidipine [PMID 33814510]; clobetasol [PMID 7697808]; clodronic acid [PMID 25596134]; clofibrate [PMID 15521013, 19224547]; clomiphene [PMID 33814510]; clopidogrel [PMID 33814510]; clotrimazole [PMID 26187274, 33814510]; clozapine [PMID 33814510]; cobalt dichloride [PMID 17599377, 20228066]; colforsin daropate hydrochloride [PMID 20726872]; copper(II) nitrate [PMID 27180721]; copper(II) sulfate [PMID 16283523, 17889500, 19549813]; crocidolite asbestos [PMID 25351596]; curcumin [PMID 11454723, 15841493, 17012224, 17880909, 19018768, 20816778 and 2 more]; cyanidin [PMID 23419638]; cycloheximide [PMID 1321828, 1934297, 2985607, 8647108, 8663422, 9102211 and 13 more].
CYP1A1 is affected by cyclosporin A [PMID 19224547, 19770486, 20106945, 25562108, 25596134, 27989131]; cylindrospermopsin [PMID 21607682, 23726867, 24921660, 32244372]; cypermethrin [PMID 25684042]; cyproconazole [PMID 25182419, 29038839, 29294346, 32194361, 33150952]; cyprodinil [PMID 23228475, 32194361]; cyproheptadine [PMID 33814510]; cyproterone acetate [PMID 34181028]; daidzein [PMID 18420780, 18451504, 18497090, 28985473]; danazol [PMID 33814510]; dantrolene [PMID 18493746]; dapsone [PMID 12451431]; decabromodiphenyl ether [PMID 23914054, 25222814, 31326446, 32679240, 34571075, 35266255]; dehydroepiandrosterone [PMID 10575002, 11597580]; delphinidin [PMID 23419638]; deltamethrin [PMID 16494911, 16859670, 16952383, 19326768, 37019170]; deoxycholic acid [PMID 33819548]; deoxynivalenol [PMID 22982764, 35307453]; desferrioxamine B [PMID 20801209, 21703343]; dexamethasone [PMID 14691211, 15620718, 17552871, 17690134, 19022236, 19463884 and 2 more]; dexmedetomidine [PMID 15627480]; diallyl disulfide [PMID 18339364]; diazinon [PMID 21784029]; dibenz[a,h]anthracene [PMID 10190573, 11162773, 11408366, 11955671, 11979591, 12117779 and 13 more]; dibenziodolium [PMID 26535918, 34171359]; dibenzo[a,l]pyrene [PMID 12117779, 15566942, 16269432, 17060372, 22079312, 23274566 and 3 more].
CYP1A1 is affected by dibutyl phthalate [PMID 27432241, 34181028]; diclofenac [PMID 21784029]; dicrotophos [PMID 28302478]; dieldrin [PMID 14636698]; diethyl phthalate [PMID 34181028]; diethyl sulfate [PMID 20491607]; diethylstilbestrol [PMID 19371625]; difenoconazole [PMID 32194361, 33575850]; dihydroergotamine [PMID 18420780, 18493746, 33814510]; dihydroresveratrol [PMID 28279696]; dihydroxyacetone [PMID 32506039]; dimethyl sulfoxide [PMID 12147272, 12843640, 31096615, 33723743]; dimethylarsinic acid [PMID 24161444]; dimethylarsinous acid [PMID 20886546]; diosmetin [PMID 10781868, 21482471]; dioxygen [PMID 10570039, 17599377, 18072750, 19154183, 20610613, 23337360 and 8 more]; dipropyl disulfide [PMID 18339364]; disulfiram [PMID 33814510]; diuron [PMID 8812189, 16788953, 21551480, 21784029, 24172598]; djalonensone [PMID 26474839]; docosahexaenoic acid [PMID 25956473]; domperidone [PMID 9860486]; dopamine [PMID 18493746]; dorsomorphin [PMID 27188386]; doxorubicin [PMID 18493746].
CYP1A1 is affected by dronedarone [PMID 33814510]; ebrotidine [PMID 33814510]; ellagic acid [PMID 20816778]; ellipticine [PMID 18308446, 18493746, 29471073]; emodin [PMID 11502733, 14644660, 17012224, 22185593, 27633141]; endosulfan [PMID 11358810, 26159488]; enilconazole [PMID 19070657, 21762035, 32194361]; enniatin [PMID 25625232]; entinostat [PMID 26272509, 27188386]; epoxiconazole [PMID 25182419, 25233012, 29038839, 29294346, 32194361]; erlotinib hydrochloride [PMID 33814510]; esomeprazole [PMID 25929522]; estragole [PMID 29191726]; estrone; etacrynic acid [PMID 9973208]; ethanol [PMID 29432896]; ethylisopropylamiloride [PMID 15081870]; etoposide [PMID 29471073, 31542801]; etoricoxib [PMID 37890551]; eugenol [PMID 17275817, 20713136, 22686307, 29191726]; eupatorin [PMID 19601638, 21482471]; farnesol [PMID 30806763]; felodipine [PMID 27732883, 33814510]; fenhexamid [PMID 32194361]; fenitrothion [PMID 15620088, 20183062, 21298709, 30639957, 34802538].
CYP1A1 is affected by fenofibrate [PMID 25596134, 33814510]; fenpyroximate [PMID 32194361]; ferulic acid [PMID 15841493]; filipin III [PMID 29724254]; fingolimod hydrochloride [PMID 29654831]; fipronil [PMID 17084830, 27091632]; fisetin [PMID 29584932]; flame retardant [PMID 16107549, 23377616, 26808241, 27219277]; flavanone [PMID 17090139, 21053930]; flavone [PMID 15890477, 17090139, 19563207, 20930378, 21053930, 31655123]; flavones [PMID 20000589]; flavonol [PMID 21053930, 31655123]; flavonols [PMID 17090139]; fludioxonil [PMID 32194361, 33575850]; fluoranthene [PMID 12107646, 16269432, 17665671, 18711122, 21784029, 25268939 and 4 more]; fluorene [PMID 17665671]; fluorescein 5-isothiocyanate [PMID 20491607]; flusilazole [PMID 25233012, 32194361]; flutamide [PMID 18493746, 31586605]; fluvalinate [PMID 25684042]; fluxapyroxad [PMID 29294346]; formaldehyde [PMID 20491607]; formononetin [PMID 28985473]; fulvestrant [PMID 10619402, 19460354, 19901195, 21513769, 28618207, 28985473 and 1 more]; galangin [PMID 17090139, 21053930].
CYP1A1 is affected by gamma-terpinene [PMID 29191726]; gedunin [PMID 17010675]; gefitinib [PMID 33814510]; geldanamycin [PMID 20057149]; genistein [PMID 10696073, 16474171, 18451504, 18497090, 19286049, 19766177 and 6 more]; genkwanin [PMID 21482471]; ginkgolide B [PMID 21329749]; glafenine [PMID 33814510]; glyburide [PMID 10799337]; glycochenodeoxycholic acid [PMID 33819548]; glycocholic acid [PMID 33819548]; glycodeoxycholic acid [PMID 33819548]; gossypetin [PMID 29584932]; halocarban [PMID 21784029]; harmaline [PMID 22037238]; harmalol [PMID 22037238]; harman [PMID 20732341]; harmine [PMID 22001777]; harmol [PMID 22001777]; helicene [PMID 30822459]; hemin [PMID 20188822, 20837117, 22120038]; heptanal [PMID 25014914]; herbimycin [PMID 14987951, 20057149, 26187180]; hesperetin [PMID 10781868, 21720915]; hexachlorobenzene [PMID 2856071, 15159207, 17202759, 19879930, 20682327, 22227438 and 4 more].
CYP1A1 is affected by hexachlorocyclohexane [PMID 18174961]; hexanal [PMID 25014914]; homoeriodictyol [PMID 10781868]; hyaluronic acid [PMID 30856093]; hydralazine [PMID 18493746]; hydrocarbon [PMID 34653646]; hydrogen peroxide [PMID 9756946, 9973208, 16962226, 20044591, 25460656, 25668756 and 2 more]; hydroquinone [PMID 23416264, 31256213, 35123993]; hyperforin [PMID 14633740]; hypericin [PMID 14633740]; ifosfamide [PMID 25596134]; imatinib methanesulfonate [PMID 33814510]; indigo carmine [PMID 18493746]; indirubin [PMID 12972062, 14637189, 15001395, 15056799, 18493746, 18835349 and 3 more]; indirubin-3'-monoxime [PMID 15001395, 18958680]; indol-3-ylacetaldehyde [PMID 26686552]; indole-3-acetic acid [PMID 30324315]; indole-3-methanol [PMID 8384853, 9395520, 11446830, 11752103, 12147290, 15890477 and 4 more]; indoles [PMID 26001051]; indoxyl sulfate [PMID 20000589, 23639249]; iprodione [PMID 16696176, 32194361]; isobutanol [PMID 29432896]; isoeugenol [PMID 16972787, 20491607, 22686307]; isoflavones [PMID 22507882, 31621310]; isoliquiritigenin [PMID 25110319].
CYP1A1 is affected by isoprenaline [PMID 15627480]; isoquercitrin [PMID 16271822]; isorhamnetin [PMID 19794518, 21329749]; isosorbide dinitrate [PMID 33814510]; juglone [PMID 19269596]; kaempferol [PMID 10359656, 11454723, 14644660, 14646185, 16271822, 17012224 and 8 more]; ketoconazole [PMID 7986207, 14709627, 17283379, 18420780, 18493746, 19070657 and 6 more]; kynurenic acid [PMID 20106948]; kynurenine [PMID 32781018]; lansoprazole [PMID 8169844, 8647108, 8900397, 9041675, 9152597, 9860486 and 6 more]; lapatinib [PMID 33814510]; laquinimod [PMID 32668270]; lawsone [PMID 19269596]; lead diacetate [PMID 29502740]; lead nitrate [PMID 11162773, 11408366, 17889500, 23391631, 31682781]; lead(0) [PMID 11032763, 15297030, 16093525, 18078826, 22120038, 23631153 and 1 more]; leflunomide [PMID 24136188, 26221077, 28988120, 33814510]; limonene [PMID 20491607, 29191726]; linalool [PMID 20491607]; linoleic acid [PMID 16972786, 18001219, 18540824, 18848529, 19710929, 20110263]; lipopolysaccharide [PMID 18958680, 24302727, 27783115, 30768972, 35811015]; losartan [PMID 9860486]; lucanthone [PMID 21148553]; luteolin [PMID 16263508, 17090139, 20403331, 20930378, 21482471, 23994263 and 2 more]; malathion [PMID 25684042].
CYP1A1 is affected by mancozeb [PMID 31096615]; maneb [PMID 32194361]; mangiferin [PMID 22815239]; mebendazole [PMID 9860486, 12841937]; medroxyprogesterone acetate [PMID 10706104, 20843944, 32781018]; melatonin [PMID 19919601]; melphalan [PMID 18493746]; menadione [PMID 15603920, 18493746]; mercury dibromide [PMID 26272509, 27188386]; mercury dichloride [PMID 11162773, 11408366, 17889500, 20837117]; metformin [PMID 25110054, 25596134, 25697376]; methoxsalen [PMID 9169082, 18420780, 33814510]; methylarsonic acid [PMID 24161444]; methylarsonous acid [PMID 23876855, 28189647]; methylisothiazolinone [PMID 30806763]; methylmercury chloride [PMID 25765474]; methylmercury compound [PMID 23541843]; methyltestosterone [PMID 18493746]; metolachlor [PMID 10813365]; micronutrient [PMID 34083740]; midazolam [PMID 18420780, 33814510]; mifepristone [PMID 19022236, 26187274]; milnacipran [PMID 33814510]; mitoxantrone [PMID 33814510]; mono(2-ethylhexyl) phthalate [PMID 15521013].
CYP1A1 is affected by monocrotophos [PMID 21445290, 22733800]; montelukast [PMID 33814510]; morin [PMID 29584932]; myclobutanil [PMID 17178689, 32194361, 32268158]; mycophenolic acid [PMID 25929522]; mycotoxin [PMID 23665424]; myricetin [PMID 16271822, 21482471, 29584932]; n-propyl gallate [PMID 20491607]; naphthalene [PMID 17665671, 20500019, 28710019, 29502740, 30980910]; naringin [PMID 21053930]; nefazodone [PMID 33814510]; nelfinavir [PMID 9860486]; nicardipine [PMID 15863898, 20067464]; nickel dichloride [PMID 14645679, 21784029]; nickel sulfate [PMID 20491607, 20713136]; niclosamide [PMID 12451431]; nifedipine [PMID 18420780, 33814510]; nitrofurantoin [PMID 18493746]; nobiletin [PMID 20865247, 22743247]; nocodazole [PMID 16611024]; norwogonin [PMID 37515497]; o-anisidine [PMID 28089782]; obeticholic acid [PMID 27939613]; ochratoxin A [PMID 17316727, 19717638, 21834667, 26505656, 30291945]; octanal [PMID 25014914].
CYP1A1 is affected by oleic acid [PMID 31730885]; olivetol [PMID 24667653, 26187180]; oltipraz [PMID 10775323, 11959854, 15890477]; orcinol [PMID 24667653]; organoselenium compound; oxyphenisatine acetate [PMID 33814510]; ozone [PMID 19536146, 23805001, 32699268]; p-Coumaric acid [PMID 15841493]; p-aminodiphenylamine [PMID 22344700]; p-coumaric acid [PMID 15841493]; p-cymene [PMID 29191726]; palmatine [PMID 24583342]; panobinostat [PMID 26272509, 27188386]; papaverine [PMID 18493746]; paracetamol [PMID 17202759, 17585979, 18246545, 25704631, 29067470, 33387578 and 2 more]; paraquat [PMID 34097952]; parathion [PMID 26196221]; parathion-methyl [PMID 19800895]; pazopanib [PMID 33814510]; pelargonidin [PMID 23419638, 23735880]; pentachlorobenzene [PMID 24365113]; pentachlorophenol [PMID 8812189, 12724925]; pentanal [PMID 25014914, 26079696]; perfluorobutyric acid [PMID 23567314]; perfluorodecanoic acid [PMID 23567314].
CYP1A1 is affected by perfluorododecanoic acid [PMID 23567314]; perfluorooctane-1-sulfonic acid [PMID 25765474]; perfluorooctanoic acid [PMID 26879310, 28511854, 33569802, 36326898]; permethrin [PMID 19326768, 21784029]; perphenazine [PMID 18493746]; pesticide [PMID 17956617, 29027484]; phenanthrene [PMID 15566942, 17665671, 28710019, 29502740, 30980910, 31181217 and 1 more]; phenanthrenes [PMID 11979591, 19365803]; phenethyl isothiocyanate [PMID 15672752, 17582584, 20442190, 22664424]; phenobarbital [PMID 8663422, 8849338, 11328961, 15607757, 16354159, 17381134 and 12 more]; phenols [PMID 23561572]; phenytoin [PMID 9860486, 17381134]; phloretin [PMID 17177569]; phorbol 13-acetate 12-myristate [PMID 1313028, 8396892, 9706865, 11728381, 18078826, 18958680 and 2 more]; phthalic anhydride [PMID 20491607]; picene [PMID 32251684]; pinocembrin [PMID 33393179]; piperine [PMID 17012224]; piperonyl butoxide [PMID 8722114, 9233375, 11377398, 17014948, 17498859, 19690152 and 3 more]; pirinixic acid [PMID 15521013, 16137816, 19710929]; poly(I:C) [PMID 27783115]; poly(ethylene imine) [PMID 28433809]; polychlorobiphenyl [PMID 16474171, 17956617]; polycyclic arene [PMID 3379039, 7750161, 11967624, 12110274, 15278913, 15720126 and 7 more]; polymyxin B2 [PMID 20801209].
CYP1A1 is affected by polyphenol [PMID 17177569, 21682256]; prazosin [PMID 15627480]; primaquine [PMID 9860486, 11259546, 12451431, 12623754, 14742684, 17954527 and 2 more]; prochloraz [PMID 20035023, 21784029, 25182419, 25233012, 25765474, 28058446 and 3 more]; profenofos [PMID 20183062]; progesterone [PMID 11281733, 34181028]; propachlor [PMID 10813365]; propafenone [PMID 33814510]; propanal [PMID 25014914, 26079696]; propiconazole [PMID 7986207, 9972464, 17178689, 19070657, 19409404, 23339182 and 5 more]; propranolol [PMID 15627480]; propylparaben [PMID 27432241, 34181028]; prothioconazole [PMID 25684042]; protopine [PMID 21419197]; pterostilbene [PMID 22450950, 28279696, 31004704]; puromycin [PMID 15385644]; pyrene [PMID 15566942, 17665671, 17962083, 25956473, 26160115, 28710019 and 5 more]; pyridin-2-ol [PMID 11849738, 12147272]; pyridine [PMID 1857340, 7511897, 10413312, 10463385, 11849738]; pyridine N-oxide [PMID 12147272]; pyrrolidine dithiocarbamate [PMID 9756946]; pyrrolizidine alkaloid [PMID 26100227]; quartz [PMID 27917503]; quercetin [PMID 10359656, 10693172, 12970578, 14633740, 14644660, 14646185 and 25 more]; quercitrin [PMID 16271822].
CYP1A1 is affected by quinidine [PMID 18493746]; quinine [PMID 12451431, 33814510]; quinizarin [PMID 19269596]; quinolinic acid [PMID 28336214]; quinolone [PMID 27180721]; quinone [PMID 10706104]; rabeprazole [PMID 9041675, 12623754, 25626140, 33814510]; raloxifene hydrochloride [PMID 18493746, 19901195, 24481452]; reserpine [PMID 15627480, 18493746]; resorcinol [PMID 30806763]; rifampicin [PMID 12040753, 18493746, 19118567, 19409404, 22733800, 24999631 and 1 more]; ritonavir [PMID 11918509, 33814510]; robinetin [PMID 29584932]; rutin [PMID 21756928]; salicylamide [PMID 14729655]; sanguinarine [PMID 15993743, 24300172]; saquinavir [PMID 9860486]; scutellarein [PMID 21482471]; senecionine [PMID 26100227]; silicon dioxide [PMID 23806026, 25351596, 25895662]; simvastatin [PMID 33814510]; sirtinol [PMID 22495798]; skatole [PMID 20187624, 28571685, 31201936]; sodium acetate trihydrate [PMID 31621310]; sodium arsenite [PMID 11042089, 11162773, 11408366, 11854143, 15576448, 15630080 and 16 more].
CYP1A1 is affected by sodium benzoate [PMID 19860415]; sodium dodecyl sulfate [PMID 20491607, 30806763]; sodium propionate [PMID 31621310]; sophoraflavanone B [PMID 19770484, 32986415]; sorafenib [PMID 33814510, 35124147]; staurosporine [PMID 1312672, 10696073, 15947024]; steviol [PMID 28887089]; stevioside [PMID 28887089]; sulforaphane [PMID 19202560, 19362136]; sulindac [PMID 16531450, 17985343, 33814510]; sulindac sulfide [PMID 12734198, 16184548, 17985343]; sunitinib [PMID 23288144, 24247421, 26797788]; tacrine [PMID 18493746]; tamoxifen [PMID 15157572, 18420780, 29285606, 34181028]; tangeretin [PMID 17090139, 29626627]; tebuconazole [PMID 19070657, 25233012, 29923317, 30458266, 32194361, 33049508 and 1 more]; terbinafine [PMID 33814510]; terbutylazine [PMID 25684042]; testosterone [PMID 10080920, 11281733, 18493746]; tetracene-5,12-dione [PMID 17253728]; tetraconazole [PMID 20143881]; tetraphene [PMID 1358564, 1521541, 1846074, 1934297, 2052000, 2154339 and 40 more]; thiabendazole [PMID 8900397, 11226373, 14987951, 15110098, 16714371]; thiacloprid [PMID 21784029]; thiostrepton [PMID 22321511].
CYP1A1 is affected by thiram [PMID 32194361]; tolcapone [PMID 18493746, 33814510]; toluene [PMID 30910524, 33269480]; tolvaptan [PMID 33814510]; tranilast [PMID 25826687]; trans-piceid [PMID 21756928]; triacetin [PMID 30738890]; tributylstannane [PMID 25765474]; trichostatin A [PMID 12927368, 15713371, 20116417, 25116688, 27041069, 27830268 and 1 more]; triclocarban [PMID 23524099]; trimethylarsine oxide [PMID 24161444, 26042454, 26144063]; troglitazone [PMID 18308446, 19631733, 33814510]; urethane [PMID 28818685]; ursodeoxycholic acid [PMID 10706104]; usnic acid [PMID 21953288]; valdecoxib [PMID 33814510]; valproic acid [PMID 17381134, 19224547, 20371285, 20726872, 21115105, 23179753 and 7 more]; vanillin [PMID 20491607]; varenicline [PMID 33814510]; versicolorin A [PMID 32106047, 33984424]; vinclozolin [PMID 7986207, 9972464, 15979257, 25929820]; volatile organic compound [PMID 32699268]; vorinostat [PMID 15713371, 27830268]; vorozole [PMID 16714371]; wogonin [PMID 18451504, 37515497].
CYP1A1 is affected by wortmannin [PMID 29724254]; xanthohumol [PMID 22138251, 23503627]; zafirlukast [PMID 33814510]; zearalenone [PMID 15157572, 34181028]; zerumbone [PMID 36122806]; zinc molecular entity [PMID 24035972]; zinc pyrithione [PMID 21424779]; zoledronic acid [PMID 24714768, 25596134].
CYP1A1 is in a complex with AHR; AHRR; ARNT; BRCA1; CREBBP; DNMT1; EP300; ESR1; HDAC1; KAT2B; NCOA1; NCOA2; NCOA3; NRF1; NRIP1; RORA; SIN3A; SMARCA4; SP1; TP53; VDR.